Complex: AP-5 Adaptor complex
Organism: Mus musculus
Complex Portal accession: CPX-5182
Also called: AP-5 complex; Adaptor protein complex 5
Assembly: Heterotetramer

Adaptor complex that forms a non clathrin-associated coat on vesicles and is involved in endosomal trafficking. AP-5 is expressed at lower levels than AP-1, -2 and -3 complexes.

Properties: Member of the adaptor protein (AP) complex family, which includes AP-1, AP-2, AP-3, AP-4 and AP-5 complex. All AP complexes are made of four different types of adaptin chains: one small sigma chain; one medium mu chain; and two large chains, a beta and gamma in AP-1, alpha in AP-2, delta in AP-3, epsilon in AP-4 and zeta in AP-5. AP complexes also share similar structure, constituted of an 90 × 70 × 70 A globular core or head flanked by two approximately 30 A globular appendages or ears. The stalk or hinge that joins the head to the ears is thought to be flexible because the disposition of the ears with respect to the head can vary.

Gene Ontology: vesicle-mediated transport (GO:0016192); cargo adaptor activity (GO:0140312); AP-5 adaptor complex (GO:0044599); late endosome (GO:0005770)

Components:
- Ap5b1 (AP-5 complex subunit beta-1, UniProt Q3TAP4), 1 copy
- Ap5z1 (AP-5 complex subunit zeta-1, UniProt Q3U829), 1 copy
- Ap5m1 (AP-5 complex subunit mu-1, UniProt Q8BJ63), 1 copy
- Ap5s1 (AP-5 complex subunit sigma-1, UniProt Q9D742), 1 copy

Evidence: biological system reconstruction evidence based on inference from background scientific knowledge used in manual assertion (ECO:0005547)
References: PMID 23167973, PMID 22022230, PMID 10611976